mir375-1 (ZFIN:ZDB-MIRNAG-071107-1)
Organism: Danio rerio
Type: Gene Ontology causal activity model

Annotated activities:
- dre-mir-375-1 acts causally upstream of or within endocrine pancreas development [mutant phenotype: PMID 17676975]
- dre-mir-375-1 acts causally upstream of or within miRNA-mediated post-transcriptional gene silencing [author statement without traceable support: PMID 17676975]